GabR2 regulon
Polaromonas naphthalenivorans CJ2, RegPrecise 3

Biological process: Gamma-aminobutyrate utilization
Effector: Gamma-aminobutyric acid
Regulator family: GntR/MocR
Regulator locus tag: Pnap_2629
Regulog: GabR2 - Comamonadaceae
Regulator type: Transcription factor
Size: 7 genes in 1 operons
Method: comparative genomics reconstruction; positions are relative to the first gene's start codon

Regulated operons:
Operon gabT-gbtA-gbtD-gbtB-gbtC-speB-gabD
  Site: GTGTGTAGAGGT-(6)-GGCAGCACAGTA-(18)-ATCTGTATATGG at -149 (score 15.3)
  gabT (Pnap_2630): Gamma-aminobutyrate:alpha-ketoglutarate aminotransferase (EC 2.6.1.19)
  gbtA (Pnap_2631): Predicted gamma-aminobutyrate ABC transporter, ATP-binding component
  gbtD (Pnap_2632): Predicted gamma-aminobutyrate ABC transporter, periplasmic binding protein
  gbtB (Pnap_2633): Predicted gamma-aminobutyrate ABC transporter, permease component
  gbtC (Pnap_2634): Predicted gamma-aminobutyrate ABC transporter, permease component
  speB (Pnap_2635): Agmatinase (EC 3.5.3.11)
  gabD (Pnap_2636): Succinate-semialdehyde dehydrogenase [NADP+] (EC 1.2.1.16)
